Factor-XI (cpd27051) in ModelSEED biochemistry

Synonyms: a factor XI; plasma thromboplastin antecedent

MetaCyc Factor-XI

Consumed in:
- Factor-XI <=> Factor-XIa (rxn21125, EC 3.4.21.38)
- H2O + Factor-XI <=> Factor-XIa (rxn44365, EC 3.4.21.38)